Relations of Homo sapiens AQP7P2 in Comparative Toxicogenomics Database, through Pathway Commons
Gene-to-gene relations here were derived automatically, often by joining two papers through a shared chemical. They need not mean that one gene acts on the other.

AQP7P2 has its expression controlled by INS [PMID 28628672].
AQP7P2 is affected by 3-isobutyl-1-methyl-7H-xanthine [PMID 28628672]; O-methyleugenol [PMID 32234424]; aflatoxin B1 [PMID 21641981, 32234424]; benzo[a]pyrene [PMID 21871943, 32234424]; dexamethasone [PMID 28628672]; indometacin [PMID 28628672]; valproic acid [PMID 29154799].